PD 198306
Rattus norvegicus, Comparative Toxicogenomics Database, MeSH C475178

Interactions in context:
- PD 198306 inhibits the reaction [N-(piperidin-1-yl)-1-(2,4-dichlorophenyl)-1,4-dihydro-6-methylindeno(1,2-c)pyrazole-3-carboxamide results in increased expression of ARRB2 mRNA] (PMID 23174265)
- PD 198306 inhibits the reaction [N-(piperidin-1-yl)-1-(2,4-dichlorophenyl)-1,4-dihydro-6-methylindeno(1,2-c)pyrazole-3-carboxamide results in increased expression of FOS protein] (PMID 22791651)
- PD 198306 affects the reaction [N-(piperidin-1-yl)-1-(2,4-dichlorophenyl)-1,4-dihydro-6-methylindeno(1,2-c)pyrazole-3-carboxamide results in increased expression of HTR2A mRNA] (PMID 22791651)
- PD 198306 inhibits the reaction [N-(piperidin-1-yl)-1-(2,4-dichlorophenyl)-1,4-dihydro-6-methylindeno(1,2-c)pyrazole-3-carboxamide results in increased expression of HTR2A mRNA] (PMID 22791651, 23151877)
- PD 198306 inhibits the reaction [N-(piperidin-1-yl)-1-(2,4-dichlorophenyl)-1,4-dihydro-6-methylindeno(1,2-c)pyrazole-3-carboxamide results in increased expression of HTR2A protein] (PMID 23151877)
- PD 198306 inhibits the reaction [N-(piperidin-1-yl)-1-(2,4-dichlorophenyl)-1,4-dihydro-6-methylindeno(1,2-c)pyrazole-3-carboxamide affects the localization of MAPK1 protein modified form] (PMID 23151877)
- PD 198306 inhibits the reaction [N-(piperidin-1-yl)-1-(2,4-dichlorophenyl)-1,4-dihydro-6-methylindeno(1,2-c)pyrazole-3-carboxamide affects the localization of MAPK3 protein modified form] (PMID 23151877)
